GG-chl a (cpd24685) in ModelSEED biochemistry

formula C55H66MgN4O5, charge 0, mass 887.455; SMILES C=Cc1c(C)c2[n]3c1=CC1=NC(=Cc4c(C)c5c([n]4[Mg]3)C(=C3N=C(C=2)[C@@H](C)[C@@H]3CCC(=O)OC/C=C(\C)CC/C=C(\C)CC/C=C(\C)CCC=C(C)C)C(C(=O)OC)C5=O)C(CC)=C1C; InChIKey DEUDRJWHLUJFMK-GKQRUGJESA-O

Synonyms: GG-chlorophyll a; geranylgeranyl chlorophyll a; geranylgeranyl-chl a; geranylgeranyl-chlorophyll a

MetaCyc CPD-7005

Formed in:
- H+ + Geranylgeranyl diphosphate + Chlorophyllide <=> PPi + GG-chl a (rxn24357, EC 2.5.1.-)
- 3 NADP + Chlorophyll a <=> 3 NADPH + 4 H+ + GG-chl a (rxn43484)
Consumed in:
- NADPH + H+ + GG-chl a <=> NADP + dihydroGG-chl a (rxn24358, EC 1.3.1.-)